Automatic matches of the figure's words to Homo sapiens gene names (unchecked): CTNNB1, MTOR, PDK1

Caption: Potential key targets of aspirin in PIK3CA-mutated CRC. Mutations of the PIK3CA helical and kinase domain lead to an overactivity of PI3K (visualized by multiple arrows). Helical domain mutations decouple the enzyme from upstream signals by RTK, indicated by the red “X”, although it has to be noted that Ras-GTP activation by external signals may still be required for full PI3K activation. Kinase domain mutations are, however, independent from Ras-GTP activation. PI3K activates Akt and PDK1. mTOR is both an activator of Akt and a downstream target and, therefore, closely linked to its actions. mTOR has been identified as a direct acetylation target of aspirin (ASA), and is presumably inhibited by this. Akt is the central player connecting most pathways, however, glutaminolysis may be influenced by PDK1 Akt-independently. Aspirin has been reported to inhibit PDK1-mediated glutaminolysis by an, as yet, unresolved mechanism. Further, salicylate and aspirin have been observed to suppress NF-κB via IκB, thereby reducing chemoresistance in cancer cells. NF-κB is also involved in COX-2 expression. COX-2 has been reported to act upstream of PI3K via PGE2/EP4 and to modify the activity of growth factor receptors (e.g. IGFR or EGFR), inducing its own expression via a feedback loop. It is acetylated by aspirin at S516 which disables the production of PGH2, but enables the formation of aspirin-triggered lipoxin (AT-L) and resolvins (AT-Rv) in a transcellular fashion. In addition, salicylate may suppress the transcription of COX-2 mRNA. In addition, aspirin has been reported to inhibit Wnt/β-catenin-mediated signaling, although the exact target of aspirin in this context is unclear. Wnt/β-catenin are also substantially involved in the pathophysiology of cancer stem cells, which are highly associated with therapy-resistance and metastasis. Stemness of these cells may also be inhibited by aspirin via p300 and NANOG. NF-κB may also be involved. Gut bacteria are involved in inflammatory processes and the maintenance of intestinal homeostasis. In this context, it has been observed that aspirin can influence the growth of intestinal bacteria, possibly leading to a shift in the intestinal microbiome towards a more favorable composition. The named pathways and their potential interconnections are shown. Arrows illustrate the connections between them, arrow thickness is related to their hypothetical importance in the carcinogenesis of the PI3K pathway. The microbiome, inflammation, as well as AT-L and AT-Rv formation are depicted, despite not being directly involved in PI3K signaling. However, as they are influenced by aspirin, they might enhance the anticarcinogenic effect seen in patients with PIK3CA-mutated CRC
Paper: Aspirin sensitivity of PIK3CA-mutated Colorectal Cancer: potential mechanisms revisited. Daniella C. N. Hall, et al. Cell Mol Life Sci. 2022;79(7):393. PMC9250486, F4
Pathway figure: Aspirin sensitivity of PIK3CA-mutated Colorectal Cancer: potential mechanisms revisited
